Pathway figure: CAR-T cell therapy in brain malignancies: obstacles in the face of cellular trafficking and persistence
Paper: CAR-T cell therapy in brain malignancies: obstacles in the face of cellular trafficking and persistence. Serge Yaacoub, et al. Front Immunol. 2025;16(NA). PMC12222291, F2
Automatic matches of the figure's words to Homo sapiens gene names (unchecked): SCFV, CD28, NFATC1, NFATC2, NFATC3, NFATC4, NFAT5, PIK3CA, PIK3CB, PIK3CD, PIK3CG, PIK3R3, PIK3R4, PIK3R5, PIK3R6, PIK3R1, PIK3R2, AKT1, AKT2, AKT3, NFKB1, MAPK1, MAPK3, MAPK11, MAPK12, MAPK13, MAPK14, MAPK8, MAPK9, MAPK10, CD247

Caption: Chimeric antigen receptor-modified T cells have distinct CAR receptors with their own transduction pathways, separate from the TCR-mediated pathways, virtue of their variant extracellular, transmembrane, costimulatory, and intracellular activation domains. The signaling pathway is initiated upon CAR-T cells (a) binding to the extracellular ligands (signal 1: "activation"). Then, (b) co-stimulation (through signal 2) functions as a necessary co-activation signal, prior to (c) cytokine release (signal 3) that supports eventual CAR-T cell differentiation and ultimate activation
